A KEGG ortholog group

[Functional classification]
- KEGG Orthology (KO) > Not Included in Pathway or Brite > Unclassified: metabolism > Enzymes with EC numbers
- Enzymes > 2. Transferases > 2.1  Transferring one-carbon groups > 2.1.1  Methyltransferases > 2.1.1.278  this ortholog

The ortholog described above: indole-3-acetate O-methyltransferase
KEGG ortholog K18848
Symbol: IAMT1
EC: 2.1.1.278

[Genes in model organisms]
- Arabidopsis thaliana (thale cress): IAMT1
- Oryza sativa japonica (Japanese rice): 107276275, IAMT1, 4340899

[References]
- Zubieta C et al. Structural basis for substrate recognition in the salicylic acid carboxyl methyltransferase family. Plant Cell 15:1704-16 (2003) PMID:12897246
- Zhao N et al. Structural, biochemical, and phylogenetic analyses suggest that indole-3-acetic acid methyltransferase is an evolutionarily ancient member of the SABATH family. Plant Physiol 146:455-67 (2008) PMID:18162595
